A drug

[Properties]
  Formula: C16H19FN4O3
  Exact mass: 334.1441
  Mol weight: 334.35

[Efficacy]
  Antibacterial

[Class]
  Antibacterial
  DG01550  Quinolone
  DG01549  Fluoroquinolone

Name of this drug: Amifloxacin (USAN/INN)
KEGG drug D02902

[Classification]
  Drug groups > Antibacterial > DG01550  Quinolone > DG01549  Fluoroquinolone > DG01226  Amifloxacin
  Antimicrobials > Antibacterials > Nucleic acid synthesis inhibitor > Fluoroquinolone

[Comment]
  Fluoroquinolones
  Chemical structure group: DG01226

[Cross-references]
  CAS: 86393-37-5
  PubChem: 17397059
  ChEBI: 169231
  LigandBox: D02902
  NIKKAJI: J23.319F
